Pathway figure: Network representation of DSF, its modulated targets, and pathways involved in RF
Paper: Exploring disulfiram mechanisms in renal fibrosis: insights from biological data and computational approaches. Vishal S. Patil, et al. Front Pharmacol. 2025;16(NA). PMC11958968, F3
Candidate Homo sapiens genes, from OCR of the figure and alias matching: MTOR, PRKCD, THPO, CYP2E1, HTR2A, ALOX5, PDGFRB, RP6, RIPK1, PIGS, JAK2, PTGS2, PTEN, NLRP3, CDKN1A, TNF, TNFSF15, CTSH, FTL, FOXO3, HSD17B10, MMP9, ALDH2, KCNH2, PIK3R1, PLA2G2A

Caption: Network representation of DSF, its modulated targets, and pathways involved in RF. Nodes shown in blue are DSF-modulated targets involved in the RF but are not enriched to be involved in the molecular pathways. The provided figure represents a network map showing the interactions and pathways associated with disulfiram. The central green node labeled “disulfiram” indicates the drug around which the interactions are mapped. Edges between nodes are color-coded based on edge betweenness and edge count, with blue, green, and red representing low, medium, and high values, respectively. The color gradient from blue to red represents an increasing edge count
